Curated chemical-gene interactions, Comparative Toxicogenomics Database
Organism: Rattus norvegicus

Interactions in context:
- SULT1A1 protein results in increased sulfation of the compound (PMID 11181495)

Compound: Hydroxytryptophol (MeSH D006917)
